MNXR206474: reaction in the MetaNetX namespace

Reaction: H(+) (MNXM1) [side 1] + ADP (MNXM40333) [side 1] + pravastatin (MNXM680760) [side 2] + phosphate (MNXM9) [side 1] = ATP (MNXM3) [side 1] + pravastatin (MNXM680760) [side 1] + H2O (WATER) [side 1]
Mass and charge balanced. Transport between compartments.
Compounds:
- H(+) (MNXM1; mnx:PROTON), H, charge 1, SMILES [H+]
- ADP (MNXM40333; chebi:456216), C10H12N5O10P2, charge -3, SMILES NC1=NC=NC2=C1N=CN2[C@@H]1O[C@H](COP(=O)([O-])OP(=O)([O-])[O-])[C@@H](O)[C@H]1O
- pravastatin (MNXM680760; chebi:63660), C23H35O7, charge -1, SMILES CC[C@H](C)C(=O)O[C@H]1C[C@H](O)C=C2C=C[C@H](C)[C@H](CC[C@@H](O)C[C@@H](O)CC(=O)[O-])[C@H]21
- phosphate (MNXM9; chebi:43474), HO4P, charge -2, SMILES [H]OP(=O)([O-])[O-]
- ATP (MNXM3; chebi:30616), C10H12N5O13P3, charge -4, SMILES NC1=NC=NC2=C1N=CN2[C@@H]1O[C@H](COP(=O)([O-])OP(=O)([O-])OP(=O)([O-])[O-])[C@@H](O)[C@H]1O
- H2O (WATER; mnx:WATER), H2O, charge 0, SMILES [H]O[H]

The same reaction in each source database:
- VMH PVSATPtu: Water [cytosol] + ATP [cytosol] + pravastatin [cytosol] => h [cytosol] + ADP [cytosol] + hydrogenphosphate [cytosol] + pravastatin [extracellular]
